A biochemical reaction

Equation:
UDP-glucose + Luteolin <=> UDP + Luteolin 7-O-beta-D-glucoside

Compounds:
  UDP (C00015, C9H14N2O12P2)
  UDP-glucose (C00029, C15H24N2O17P2)
  Luteolin (C01514, C15H10O6)
  Luteolin 7-O-beta-D-glucoside (C03951, C21H20O11)

Substrate-product pairs:
  UDP / UDP-glucose (RC00005)
  Luteolin / Luteolin 7-O-beta-D-glucoside (RC00171)

Pathways:
  Flavone and flavonol biosynthesis (map00944)

This reaction is UDPglucose:5,7,3',4'-tetrahydroxyflavone 7-O-beta-D-glucosyltransferase.
KEGG reaction R03588

Enzymes:
  flavone 7-O-beta-glucosyltransferase (EC 2.4.1.81)

Comment:
  flavone 7-O-beta-glucosyltransferase

Cross-references:
  RHEA: 19580
